# CG5326, CG5326 gene product from transcript CG5326-RA (Drosophila melanogaster)

Lipid-related gene in the LIPID MAPS Proteome Database (LMP008913). Gene ID 42655. UniProt Q9VCZ0.

Synonyms: Dmel\CG5326
Map Location: 94B2-94B3
Catalytic Activity: A very-long-chain acyl-CoA + malonyl-CoA = CoA + a very-long-chain 3-oxoacyl-CoA + CO(2).
Similarity: Belongs to the ELO family.
GO function: fatty acid elongase activity (ISS)
GO process: fatty acid elongation (ISS); neurogenesis (IMP)
GO component: integral component of membrane (IEA)
Domains: ELO family